lzts2a (ZFIN:ZDB-GENE-090313-276)
GO-CAM causal activity model. Organism: Danio rerio.

Annotated activities:
- lzts2a has beta-catenin binding [direct assay: PMID 22057270]
- lzts2a acts causally upstream of or within negative regulation of canonical Wnt signaling pathway [mutant phenotype: PMID 22057270]
- lzts2a acts causally upstream of or within positive regulation of BMP signaling pathway [mutant phenotype: PMID 22057270]
- lzts2a acts causally upstream of or within convergent extension [mutant phenotype: PMID 22057270]
- lzts2a acts causally upstream of or within cell migration involved in gastrulation [direct assay: PMID 22057270]
- lzts2a acts causally upstream of or within dorsal/ventral pattern formation [direct assay: PMID 22057270]